Possible Homo sapiens genes, matched automatically to the figure's text: GBP2, GBP5, IFI27, EPSTI1, CMPK2, GZMB, GPR141, STAT1, FBXO39, XCL1, ISG20, VCP, UBD, RNF114, NR4A3, IRF1, IFIT2, IRF9, IRF7, PARP12, PARP14, IFIT3, MS4A1, ATF3, IRGM, RTP4, ZNFX1, SP110, CDKN1A, USP18, OAS3, OAS2, OAS1, MX2, SAMHD1, GBP1, STAT2, GBP7, IFI44, ADAR, IFIH1, UBA7, MX1, USP25, BST2, PARP9, LGALS3BP

Caption: Gene network associated with IFN pathway signaling. Expression traits with neighboring locations are drawn next to each other. eQTLs are indicated by their rat chromosome location on a second line and cis-eQTLs are indicated in white. eQTLs within EAE QTLs are indicated by a grey box with the QTL name listed in parentheses. Predicted hub genes are presented in orange and the black arrow heads indicate a directed interaction. Plus and minus indicate association to EAE phenotype. Genes with a higher disease association are placed to the right, whereas causative genes are placed toward the left.
Paper: Combining genetic mapping with genome-wide expression in experimental autoimmune encephalomyelitis highlights a gene network enriched for T cell functions and candidate genes regulating autoimmunity. Melanie Thessen Hedreul, et al. Hum Mol Genet. 2013 Dec 15;22(24):4952-4966. PMC3836475, Figure 4
Pathway figure: Gene network associated with IFN pathway signaling
